Organism: Bacillus subtilis 168
Source: CoryneRegNet 7

Targets (3):
Operon starting at BSU_34450
  - sacB (BSU_34450), levansucrase; levanase (moonlighting): site TCGCGCGGGTTTGTTACTGATAAAGCAGGCAAGACCTAAAATG, experimental (DBTBS), PMID 2493447
Operon starting at BSU_38050
  - sacP (BSU_38050), phosphotransferase system (PTS) sucrose-specific enzyme IIBC component: site ATAAGCGGGATTGTGACTGGTAAAGCAGGCAAGACCTAAAATT, experimental (DBTBS), PMID 2163394, 1577686, 8702561
Operon starting at BSU_38410
  - sacX (BSU_38410), negative regulator of SacY: site TATGGCGGGATTGTGACTGGGCAGGCAGGCAAGACCCAATGAT, experimental (DBTBS), PMID 8535520

Regulon: sacT regulon
Regulator gene: BSU_38070, transcriptional antiterminator of sacAP expression
